MNXR142901: Ursodeoxycholate exchange

Reaction: ursodeoxycholate (MNXM728837) [side 1] = ursodeoxycholate (MNXM728837) [side 2]
Mass and charge balanced. Transport between compartments.

The same reaction in each source database:
- BiGG EX_HC02194_e (Ursodeoxycholate exchange): Ursodeoxycholate [model boundary] = Ursodeoxycholate [extracellular]
- BiGG SK_HC02194_c (Sink for Ursodeoxycholate): Ursodeoxycholate [model boundary] = Ursodeoxycholate [cytosol]
